Reaction: H2O + 3-Hydroxypalmitoyl-CoA <-> Coenzyme A + 3-Hydroxypalmitate (SABIO-RK)

Mus musculus: palmitoyl-CoA hydrolase (EC 3.1.2.2), Acot1 (O55137). Source: The peroxisome proliferator-induced cytosolic type I acyl-CoA thioesterase (CTE-I) is a serine-histidine-aspartic acid alpha /beta hydrolase (PMID 11694534).
  - H2O + 3-Hydroxypalmitoyl-CoA => Coenzyme A + 3-Hydroxypalmitate; tissue liver; concentration(3-Hydroxypalmitoyl-CoA) 0.01 M, specific enz. activity 3.5e-07 mol s^-1 g^-1